Regulon: XosR regulon
Organism: Bifidobacterium angulatum DSM 20098
Source: RegPrecise 3
Regulator type: Transcription factor
Size: 6 genes in 2 operons
Method: comparative genomics reconstruction; positions are relative to the first gene's start codon
Biological process: Xylooligosacharides utilization
Regulator family: LacI
Regulator locus tag: BIFANG_00034
Regulog: XosR - Bifidobacteriaceae

Regulated operons:
Operon xosR
  Sites: CCTTCGAAAATTTCCATTT at -214 (score 5.4); ATATCGAAAGTTTCGAAAA at -80 (score 5.7); AAACCGAAACTTTCGTTCG at -57 (score 5.7)
  xosR (BIFANG_00034): Transcriptional regulator of xylooligosacharides utilization, LacI family
Operon xosA-xosB-xosC-xynB-PF03629
  Sites: CGAACGAAAGTTTCGGTTT at -318 (score 5.7); TTTTCGAAACTTTCGATAT at -295 (score 5.7); AAATGGAAATTTTCGAAGG at -161 (score 5.4)
  xosA (BIFANG_00032): Xylooligosacharides ABC transporter, substrate binding protein
  xosB (BIFANG_00031): Xylooligosacharides ABC transporter, permease protein 2
  xosC (BIFANG_00030): Xylooligosacharides ABC transporter, permease protein 2
  xynB (BIFANG_00029): Beta-xylosidase (EC 3.2.1.37)
  PF03629 (BIFANG_00028): protein of unknown function DUF303, acetylesterase putative
